iAM_Pk459: Reactions with no subsystem (part 1 of 2)
Organism: Plasmodium knowlesi strain H
300 reactions and 162 genes.

reaction | equation | compartment | EC | gene rule | PMID
ALCD19c: Alcoholdehydrogenase(glycerol,apicoplast) | D-Glyceraldehyde + H+ + Nicotinamide adenine dinucleotide - reduced <-> Glycerol + Nicotinamide adenine dinucleotide | chloroplast | - | PKNH_1106700 | -
AP3AH: Ap3AHydrolase | P1,P3-Bis(5-adenosyl)triphosphate + H2O -> ADP + AMP + 2 H+ | cytosol | - | PKNH_0423500 | -
DHNATT | 1,4-Dihydroxy-2-naphthoate + Geranylgeranyl diphosphate + H+ -> 2-Demethylmenaquinone4 + CO2 + Diphosphate | cytosol | - | - | -
AMMQT4_2: S-adenosylmethione:2-demethylmenaquinonemethyltransferase | 2-Demethylmenaquinone4 + S-Adenosyl-L-methionine -> S-Adenosyl-L-homocysteine + H+ + Menaquinone4 | cytosol | - | - | -
DHORD10m: Dihydooroticaciddehydrogenase(menaquinone4) | (S)-Dihydroorotate + Menaquinone4 -> Menaquinol4 + Orotate | mitochondria | - | PKNH_1147400 | -
MDH7m: Malate dehydrogenase(menaquinone 4 as acceptor) | L-Malate + Menaquinone4 <-> Menaquinol4 + Oxaloacetate | mitochondria | - | PKNH_1133200 | -
MDH6: Malate dehydrogenase(ubiquinone 8 as acceptor) | L-Malate + Ubiquinone-8 <-> Oxaloacetate + Ubiquinol-8 | mitochondria | - | PKNH_1133200 | -
DHORD9m: Dihydooroticaciddehydrogenase(quinone8) | (S)-Dihydroorotate + Ubiquinone-8 -> Orotate + Ubiquinol-8 | mitochondria | - | PKNH_1147400 | -
DIK1: Deoxyinosinekinase(dIMP:ATP) | ATP + DIMP C10H12N4O7P <-> ADP + DIDP; 2'-deoxyinosine-5'-diphosphate(3-) | cytosol | - | PKNH_1471300 | -
DOLK11: Dolicholkinase(11subunits) | CTP + Dolichol(11subunits) -> CDP + Dolichol(11subunits)phosphate + H+ | cytosol | - | PKNH_0203850 or PKNH_0203950 | -
RNDR3c: Ribonucleoside-diphosphate reductase(CDP)(plasmoredoxin) | CDP + Plasmoredoxin,reduced -> DCDP + H2O + Plasmoredoxin,oxidized | cytosol | - | PKNH_0423900 and PKNH_1352500 and PKNH_0815900 and PKNH_0839500 | -
PLRXR2: Plasmoredoxin reductase(Glutathione) | Plasmoredoxin,oxidized + Reduced thioredoxin -> Plasmoredoxin,reduced + Oxidized thioredoxin | cytosol | - | PKNH_1224600 and PKNH_0839500 | -
GRXR2: Glutaredoxinreductase(plasmoredoxin) | Glutaredoxin (oxidized) + Plasmoredoxin,reduced -> Glutaredoxin (reduced) + Plasmoredoxin,oxidized | cytosol | - | PKNH_0839500 and PKNH_0836400 | -
GRX: Hydrogenperoxidereductase(glutaredoxin) | Glutaredoxin (reduced) + Hydrogen peroxide -> Glutaredoxin (oxidized) + 2 H2O | cytosol | - | (PKNH_0116700 or PKNH_1243400) and PKNH_0836400 | -
GRXR: Glutaredoxin reductase | Glutaredoxin (oxidized) + 2 Reduced glutathione -> Glutaredoxin (reduced) + Oxidized glutathione | cytosol | 1.8.4.2 | PKNH_0836400 | -
PLRXR: Plasmoredoxin reductase(Glutathione) | Oxidized glutathione + Plasmoredoxin,reduced -> 2 Reduced glutathione + Plasmoredoxin,oxidized | cytosol | - | PKNH_0839500 | -
TRDR4: Thioredoxin reductase(Glutathione) | Oxidized glutathione + Reduced thioredoxin <-> 2 Reduced glutathione + Oxidized thioredoxin | cytosol | - | PKNH_1224600 | -
PLRX: Hydrogen peroxide reductase(plasmoredoxin) | Hydrogen peroxide + Plasmoredoxin,reduced -> 2 H2O + Plasmoredoxin,oxidized | cytosol | - | (PKNH_0116700 or PKNH_1243400) and PKNH_0839500 | -
RNDR1c: Ribonucleoside-diphosphate reductase(ADP)(plasmoredoxin) | ADP + Plasmoredoxin,reduced -> DADP + H2O + Plasmoredoxin,oxidized | cytosol | - | PKNH_0423900 and PKNH_1352500 and PKNH_0815900 and PKNH_0839500 | -
RNDR2c: Ribonucleoside-diphosphate reductase(GDP)(plasmoredoxin) | GDP + Plasmoredoxin,reduced -> DGDP + H2O + Plasmoredoxin,oxidized | cytosol | - | PKNH_0423900 and PKNH_1352500 and PKNH_0815900 and PKNH_0839500 | -
RNDR4c: Ribonucleoside-diphosphate reductase(UDP)(plasmoredoxin) | Plasmoredoxin,reduced + UDP -> DUDP + H2O + Plasmoredoxin,oxidized | cytosol | - | PKNH_0423900 and PKNH_1352500 and PKNH_0815900 and PKNH_0839500 | -
DOL11PMT: Dolichyl-phosphate(11subunits)D-mannosyltransferase | Dolichol(11subunits)phosphate + GDP-D-mannose -> Dolichylphosphate(11subunits)D-mannose + GDP | cytosol | - | PKNH_0939400 | -
GLCNACPT_dolp11: GLCNACPT dolp11 | Dolichol(11subunits)phosphate + UDP-N-acetyl-D-glucosamine -> N-Acetyl-D-glucosaminyl diphosphodolichol(11) + UMP | cytosol | - | PKNH_0819600 or PKNH_0112500 | -
GLCNACT_dolp11: UDP-GlcNAc:N-acetyl-D-glucosaminyl diphosphodolichol N-acetyl-D-glucosaminyltransferase | N-Acetyl-D-glucosaminyl diphosphodolichol(11) + UDP-N-acetyl-D-glucosamine -> N,N-Diacetylchitobiosyl diphosphodolichol PP-Dol11(-a1)GlcNAc(4-b1)GlcNAc + H+ + UDP | cytosol | - | PKNH_0112500 or PKNH_0409600 | -
DOLASNT11: Dolichyl-diphosphooligosaccharide:protein-L-asparagineoligopolysaccharidotransferase | Asn X Ser FSLASH Thr l + N,N-Diacetylchitobiosyl diphosphodolichol PP-Dol11(-a1)GlcNAc(4-b1)GlcNAc -> Dolichol(11subunits)diphosphate + (alpha-D-Glucosyl)3-(alpha-D-mannosyl)8-beta-D-mannosyl-diacetylchitobiosyl-L-asparagine (protein) + H+ | cytosol | - | PKNH_0717600 or PKNH_0914300 | -
DOLDPP11: Dolicholdiphosphatephosphatase(11subunit) | Dolichol(11subunits)diphosphate + H2O -> Dolichol(11subunits)phosphate + H+ + Phosphate | cytosol | - | - | -
UDPDPRD: Undecaprenyl-diphosphate reductase | H+ + Nicotinamide adenine dinucleotide phosphate - reduced + Undecaprenyl diphosphate <-> Dolichol(11subunits)diphosphate + Nicotinamide adenine dinucleotide phosphate | cytosol | - | - | -
DOLK12: Dolicholkinase(12subunits) | CTP + Dolichol(12subunits) -> CDP + Dolichol(12subunits)phosphate + H+ | cytosol | - | PKNH_0203850 or PKNH_0203950 | -
DOL12PMT: Dolichyl-phosphate(12subunits)D-mannosyltransferase | Dolichol(12subunits)phosphate + GDP-D-mannose -> Dolichylphosphate(12subunits)D-mannose + GDP | cytosol | - | PKNH_0939400 | -
GLCNACPT_dolp12: GLCNACPT dolp12 | Dolichol(12subunits)phosphate + UDP-N-acetyl-D-glucosamine -> N-Acetyl-D-glucosaminyl diphosphodolichol(12) + UMP | cytosol | - | PKNH_0819600 or PKNH_0112500 | -
GLCNACT_dolp12: UDP-GlcNAc:N-acetyl-D-glucosaminyl diphosphodolichol N-acetyl-D-glucosaminyltransferase | N-Acetyl-D-glucosaminyl diphosphodolichol(12) + UDP-N-acetyl-D-glucosamine -> N,N-Diacetylchitobiosyl diphosphodolichol PP-Dol12(-a1)GlcNAc(4-b1)GlcNAc + H+ + UDP | cytosol | - | PKNH_0112500 or PKNH_0409600 | -
DOLASNT12 | Asn X Ser FSLASH Thr l + N,N-Diacetylchitobiosyl diphosphodolichol PP-Dol12(-a1)GlcNAc(4-b1)GlcNAc -> Dolichol(12subunits)diphosphate + (alpha-D-Glucosyl)3-(alpha-D-mannosyl)8-beta-D-mannosyl-diacetylchitobiosyl-L-asparagine (protein) + H+ | cytosol | - | PKNH_0717600 or PKNH_0914300 | -
DOLDPP12: Dolicholdiphosphatephosphatase(12subunit) | Dolichol(12subunits)diphosphate + H2O -> Dolichol(12subunits)phosphate + H+ + Phosphate | cytosol | - | - | -
DDPDPRD: Dodecaprenyl-diphosphatereductase | Dodecaprenyldiphosphate + H+ + Nicotinamide adenine dinucleotide phosphate - reduced <-> Dolichol(12subunits)diphosphate + Nicotinamide adenine dinucleotide phosphate | cytosol | - | - | -
DPCOAKc: Dephospho-CoAkinase,apicoplast | ATP + Dephospho-CoA -> ADP + Coenzyme A + H+ | chloroplast | - | PKNH_1238600 | -
ECOAH40: 3-hydroxyacyl-CoAdehydratase | 3-Methylbut-2-enoyl-CoA + H2O -> 3-Hydroxyisovaleryl-CoA | cytosol | - | PKNH_1333400 or PKNH_0601400 | -
HBD1 | Hemoglobin -> 4 HemeBoxidized + Polypeptide | lysosome | - | PKNH_0912800 or PKNH_0912900 or PKNH_0913000 or PKNH_0830700 or PKNH_1350300 | -
HMZ: HemozoinSynthase | 8 HemeBoxidized -> Hemozoin | lysosome | - | PKNH_1235400 | -
HBD2_3: HBD2 | 566 H2O [lysosome] + Polypeptide [lysosome] -> 64 L-Alanine [cytosol] + 10 L-Arginine [cytosol] + 20 L-Asparagine [cytosol] + 30 L-Aspartate [cytosol] + 6 L-Cysteine [cytosol] + 14 L-Glutamine [cytosol] + 24 L-Glutamate [cytosol] + 44 Glycine [cytosol] + 38 L-Histidine [cytosol] + 74 L-Leucine [cytosol] + 46 L-Lysine [cytosol] + 4 L-Methionine [cytosol] + 30 L-Phenylalanine [cytosol] + 26 L-Proline [cytosol] + 32 L-Serine [cytosol] + 30 L-Threonine [cytosol] + 6 L-Tryptophan [cytosol] + 12 L-Tyrosine [cytosol] + 62 L-Valine [cytosol] | several | - | (PKNH_1350300 or PKNH_0830700) and (PKNH_1110600 or PKNH_0912800 or PKNH_0912900 or PKNH_0913000) and (PKNH_0914400 or PKNH_1467500) and (PKNH_1412500 or PKNH_1227700) and (PKNH_1236000 or PKNH_0731000 or PKNH_0815400 or PKNH_1005400 or PKNH_0114800 or PKNH_0815400 or PKNH_0421200 or PKNH_1227700 or PKNH_1026400 or PKNH_1026100 or PKNH_0935100 or PKNH_1320400) | -
ASNTA: Asparagine transaminase | 2-Oxoglutarate + L-Asparagine <-> Alpha-ketosuccinamate + L-Glutamate | cytosol | - | PKNH_0416400 | -
FPGSa: Folylpolyglutamatesynthetase(5mthf) | 5-Methyltetrahydrofolate + 4 ATP + 4 L-Glutamate -> Pentaglutamylfolate(5-methyl-THF) + 4 ADP + 4 H+ + 4 Phosphate | cytosol | - | PKNH_1204000 | -
UNK7: 2-keto-4-methylthiobutyrate  transamination | 2-keto-4-methylthiobutyrate + L-Histidine -> Imidazolepyruvate + L-Methionine | cytosol | - | PKNH_0416400 | -
SAM_MT: S-adenosyl-L-methionine-dependent methyl transferase | S-Adenosyl-L-methionine + L-Methionine -> S-Adenosyl-L-homocysteine + S-Methyl-L-methionine | cytosol | - | PKNH_0604600 or PKNH_1010600 | -
LYSOXp_1: L-lysine oxidase,peroxisomal1.4.3.14 | H2O + L-Lysine + O2 -> 6-Amino-2-oxohexanoate + Hydrogen peroxide + Ammonium | cytosol | - | - | -
UNK5_1: 2-keto-4-methylthiobutyrate transamination | 2-keto-4-methylthiobutyrate + L-Phenylalanine -> L-Methionine + Phenylpyruvate | cytosol | - | PKNH_0416400 | -
PSSA_18_0_18_1: Phosphatidyl serine syntase(C18:0,C18:1) | CDP diacylglycerol(plasmodium,C18:0,C18:1) + L-Serine -> CMP + H+ + Phosphatidyl serine(plasmodium,C18:0,C18:1) | cytosol | - | PKNH_1104500 | -
PSSA_18_0_20_4: Phosphatidyl serine syntase(C18:0,C20:4) | CDP diacylglycerol(plasmodium,C18:0,C20:4) + L-Serine -> CMP + H+ + Phosphatidyl serine(plasmodium,C18:0,C20:4) | cytosol | - | PKNH_1104500 | -
PSSA_18_1_18_1: Phosphatidyl serine syntase(C18:1,C18:1) | CDP diacylglycerol(plasmodium,C18:1,C18:1) + L-Serine -> CMP + H+ + Phosphatidyl serine(plasmodium,C18:1,C18:1) | cytosol | - | PKNH_1104500 | -
PSD_18_1_18_1: Phosphatidyl serine decarboxylase(C18:1,C18:1) | H+ + Phosphatidyl serine(plasmodium,C18:1,C18:1) -> CO2 + Phosphatidyl ethanolamine(plasmodium,C18:1,C18:1) | cytosol | - | PKNH_0726300 | -
PEPLC_18_1_18_1: Phosphatidyl ethanolamine phospholipaseC(C18:1,C18:1) | H2O + Phosphatidyl ethanolamine(plasmodium,C18:1,C18:1) -> Diacylglycerol(plasmodium,C18:1,C18:1) + Ethanolamine phosphate + H+ | cytosol | - | PKNH_0813300 | -
DAGK_18_1_18_1: Diacylglycerol Kinase(C18:1,C18:1) | ATP + Diacylglycerol(plasmodium,C18:1,C18:1) -> ADP + H+ + Phosphatidic acid(plasmodium,C18:1,C18:1) | cytosol | - | PKNH_1209600 or PKNH_0729100 | -
PPAP_18_1_18_3: Phosphatidic acid phosphatase(C18:1,C18:1) | H2O + Phosphatidic acid(plasmodium,C18:1,C18:1) -> Diacylglycerol(plasmodium,C18:1,C18:1) + Phosphate | cytosol | - | PKNH_0839900 or PKNH_0113300 | -
CEPTC_18_1_18_3: Choline phosphotransferase(C18:1,C18:1) | CDPcholine + Diacylglycerol(plasmodium,C18:1,C18:1) -> CMP + H+ + Phosphatidyl choline(plasmodium,C18:1,C18:1) | cytosol | - | PKNH_1121500 | -
PCPLC_18_1_18_1: Phosphatidyl cholinephospho lipaseC(C18:1,C18:1) | H2O + Phosphatidyl choline(plasmodium,C18:1,C18:1) -> Choline phosphate + Diacylglycerol(plasmodium,C18:1,C18:1) + H+ | cytosol | - | PKNH_0813300 | -
CEPTE_18_1_18_3: Ethanolamine phosphotransferase(C18:1,C18:1) | CDPethanolamine + Diacylglycerol(plasmodium,C18:1,C18:1) -> CMP + H+ + Phosphatidyl ethanolamine(plasmodium,C18:1,C18:1) | cytosol | - | PKNH_1121500 | -
PLA2_1_18_1_18_1: Phospholipase A2(C18:1,C18:1) | H2O + Phosphatidyl ethanolamine(plasmodium,C18:1,C18:1) -> H+ + Lysophosphatidyl ethanolamine(plasmodium,C18:1) + Octadecenoate (n-C18:1) | cytosol | - | PKNH_0412000 or PKNH_1113500 or PKNH_0402300 | -
LPASE_2_18_1: Lysophospholipase(lysophosphatidyl ethanolamine,C18:1) | H2O + Lysophosphatidyl ethanolamine(plasmodium,C18:1) -> Sn-Glycero-3-phosphoethanolamine + H+ + Octadecenoate (n-C18:1) | cytosol | - | PKNH_0108300 or PKNH_1301100 or PKNH_0108400 or PKNH_0516400 | -
PLA2_2_18_1_18_3: Phospholipase A2(C18:1,C18:1) | H2O + Phosphatidyl choline(plasmodium,C18:1,C18:1) -> H+ + Lysophosphatidyl choline(plasmodium,C18:1) + Octadecenoate (n-C18:1) | cytosol | - | PKNH_0412000 or PKNH_1113500 or PKNH_0402300 | -
LPASE_18_3: Lysophospholipase(C18:1) | H2O + Lysophosphatidyl choline(plasmodium,C18:1) -> Sn-Glycero-3-phosphocholine + H+ + Octadecenoate (n-C18:1) | cytosol | - | PKNH_0108300 or PKNH_1301100 or PKNH_0108400 or PKNH_0516400 | -
CDS_18_1_18_3: Phosphatidate cytidyly transferase(C18:1,C18:1) | CTP + H+ + Phosphatidic acid(plasmodium,C18:1,C18:1) -> CDP diacylglycerol(plasmodium,C18:1,C18:1) + Diphosphate | cytosol | - | PKNH_1348400 | -
CDIPTr_18_1_18_3: Phosphatidylinositol synthase(plasmodium,C18:1,C18:1) | CDP diacylglycerol(plasmodium,C18:1,C18:1) + Myo-Inositol <-> CMP + H+ + Phosphatidyl inositol(plasmodium,C18:1,C18:1) | cytosol | - | PKNH_1416300 | -
PSSA_18_1_20_4: Phosphatidyl serine syntase(C18:1,C20:4) | CDP diacylglycerol(plasmodium,C18:1,C20:4) + L-Serine -> CMP + H+ + Phosphatidyl serine(plasmodium,C18:1,C20:4) | cytosol | - | PKNH_1104500 | -
PSSA_20_4_20_4: Phosphatidyl serine syntase(C20:4,C20:4) | CDP diacylglycerol(plasmodium,C20:4,C20:4) + L-Serine -> CMP + H+ + Phosphatidyl serine(plasmodium,C20:4,C20:4) | cytosol | - | PKNH_1104500 | -
PSD_20_4_20_4: Phosphatidylserine decarboxylase(C20:4,C20:4) | H+ + Phosphatidyl serine(plasmodium,C20:4,C20:4) -> CO2 + Phosphatidyl ethanolamine(plasmodium,C20:4,C20:4) | cytosol | - | PKNH_0726300 | -
PLA2_1_20_4_20_4: Phospholipase A2(C20:4,C20:4) | H2O + Phosphatidyl ethanolamine(plasmodium,C20:4,C20:4) -> Arachidonic acid + H+ + Lysophosphatidyl ethanolamine(plasmodium,C20:4) | cytosol | - | PKNH_0412000 or PKNH_1113500 or PKNH_0402300 | -
LPASE_2_20_4: Lysophospholipase(lysophosphatidyl ethanolamine,C20:4) | H2O + Lysophosphatidyl ethanolamine(plasmodium,C20:4) -> Arachidonic acid + Sn-Glycero-3-phosphoethanolamine + H+ | cytosol | - | PKNH_0108300 or PKNH_1301100 or PKNH_0108400 or PKNH_0516400 | -
UNK6: 2-keto-4-methylthiobutyrate transamination | 2-keto-4-methylthiobutyrate + L-Tryptophan -> Indolepyruvate + L-Methionine | cytosol | - | PKNH_0416400 | -
HBZOPTm: Hydroxybenzoateoctaprenyltransferase,mitochondrial | 4-Hydroxybenzoate + All-trans-Octaprenyl diphosphate -> 3-Octaprenyl-4-hydroxybenzoate + Diphosphate | mitochondria | - | PKNH_1142800 | -
OPHBDCm: Octaprenyl-hydroxybenzoate decarboxylase(mitochondrial) | 3-Octaprenyl-4-hydroxybenzoate + H+ -> 2-Octaprenylphenol + CO2 | mitochondria | - | - | -
OPHHXxm: 2-Octaprenylphenol hydroxylase(NADH,mitochondrial) | 2-Octaprenylphenol + H+ + Nicotinamide adenine dinucleotide - reduced + O2 -> 2-Octaprenyl-6-hydroxyphenol + H2O + Nicotinamide adenine dinucleotide | mitochondria | - | - | -
OHPHMm: 2-octaprenyl-6-hydroxyphenol methylase(mitochondrial) | 2-Octaprenyl-6-hydroxyphenol + S-Adenosyl-L-methionine -> 2-Octaprenyl-6-methoxyphenol + S-Adenosyl-L-homocysteine + H+ | mitochondria | - | PKNH_0319700 or PKNH_0714600 | -
OMPHHXxm: 2-octaprenyl-6-methoxyphenol hydroxylase(NADH,mitochondrial) | 2-Octaprenyl-6-methoxyphenol + H+ + Nicotinamide adenine dinucleotide - reduced + O2 -> 2-Octaprenyl-6-methoxy-1,4-benzoquinol + H2O + Nicotinamide adenine dinucleotide | mitochondria | - | PKNH_1425000 | -
OMBZLMm: 2-Octaprenyl-6-methoxy-benzoquinol methylase,mitochondrial | 2-Octaprenyl-6-methoxy-1,4-benzoquinol + S-Adenosyl-L-methionine -> 2-Octaprenyl-3-methyl-6-methoxy- 1,4-benzoquinol + S-Adenosyl-L-homocysteine + H+ | mitochondria | - | PKNH_0416000 or PKNH_0305100 or (PKNH_0307400 or PKNH_1226800) | -
OMMBLHXxm: 2-Octaprenyl-3-methyl-6-methoxy-1,4-benzoquinol hydroxylase(NADH,mitochondrial) | 2-Octaprenyl-3-methyl-6-methoxy- 1,4-benzoquinol + H+ + Nicotinamide adenine dinucleotide - reduced + O2 -> 2-Octaprenyl-3-methyl-5-hydroxy-6-methoxy-1,4-benzoquinol + H2O + Nicotinamide adenine dinucleotide | mitochondria | - | - | -
DMQMTm: 3-Dimethylubiquinonol3-methyltransferase(mitochondrial) | 2-Octaprenyl-3-methyl-5-hydroxy-6-methoxy-1,4-benzoquinol + S-Adenosyl-L-methionine -> S-Adenosyl-L-homocysteine + H+ + Ubiquinol-8 | mitochondria | - | PKNH_0319700 or PKNH_0714600 | -
OMMBLHXym: 2-Octaprenyl-3-methyl-6-methoxy-1,4-benzoquinol hydroxylase(NADPH,mitochondrial) | 2-Octaprenyl-3-methyl-6-methoxy- 1,4-benzoquinol + H+ + Nicotinamide adenine dinucleotide phosphate - reduced + O2 -> 2-Octaprenyl-3-methyl-5-hydroxy-6-methoxy-1,4-benzoquinol + H2O + Nicotinamide adenine dinucleotide phosphate | mitochondria | - | - | -
OMPHHXym: 2-octaprenyl-6-methoxyphenol hydroxylase(NADPH,mitochondrial) | 2-Octaprenyl-6-methoxyphenol + H+ + Nicotinamide adenine dinucleotide phosphate - reduced + O2 -> 2-Octaprenyl-6-methoxy-1,4-benzoquinol + H2O + Nicotinamide adenine dinucleotide phosphate | mitochondria | - | PKNH_1425000 | -
OPHHXym: 2-Octaprenylphenol hydroxylase(NADPH,mitochondrial) | 2-Octaprenylphenol + H+ + Nicotinamide adenine dinucleotide phosphate - reduced + O2 -> 2-Octaprenyl-6-hydroxyphenol + H2O + Nicotinamide adenine dinucleotide phosphate | mitochondria | - | - | -
HEMEOMOym: HemeOmonooxygenase(NADP),mitochondrial | Heme O + Nicotinamide adenine dinucleotide phosphate - reduced + O2 -> H2O + Heme A + Nicotinamide adenine dinucleotide phosphate | mitochondria | - | PKNH_0421600 | -
NADH2_mq4m: NADH dehydrogenase,mitochondrial | H+ + Menaquinone4 + Nicotinamide adenine dinucleotide - reduced -> Menaquinol4 + Nicotinamide adenine dinucleotide | mitochondria | - | PKNH_0713000 | -
NMETMTc: N-Methyl tyramine methyl transferase(apicoplast) | S-Adenosyl-L-methionine + N-Methyltyramine -> S-Adenosyl-L-homocysteine + H+ + Hordenine | chloroplast | - | PKNH_1342300 or PKNH_1469900 | -
NTRARym: Nitrate reductase(NADPH),mitochondrial | H+ + Nicotinamide adenine dinucleotide phosphate - reduced + Nitrate -> H2O + Nicotinamide adenine dinucleotide phosphate + Nitrite | mitochondria | - | PKNH_1103700 | -
NTRIR2xm: Nitrite Reductase(NADH),mitochondrial | 5 H+ + 3 Nicotinamide adenine dinucleotide - reduced + Nitrite -> 2 H2O + 3 Nicotinamide adenine dinucleotide + Ammonium | mitochondria | - | PKNH_0315800 or PKNH_0937600 | -
P4AH: Adenosine tetraphosphate hydrolase | H2O + Adenosinetetraphosphate -> ATP + H+ + Phosphate | cytosol | - | PKNH_1356100 or PKNH_0423500 | -
PPPGO3m: Protoporphyrinogen oxidase(anaerobic),mitochondrial | 3 Fumarate + Protoporphyrinogen IX -> Protoporphyrin + 3 Succinate | mitochondria | - | PKNH_0612500 | -
PPPGO5m: Protoporphyrinogen oxidase(anaerobic),mitochondrial | 3 Nicotinamide adenine dinucleotide + Protoporphyrinogen IX -> 3 H+ + 3 Nicotinamide adenine dinucleotide - reduced + Protoporphyrin | mitochondria | - | PKNH_0612500 | -
PPPGO6m: Protoporphyrinogen oxidase(anaerobic),mitochondrial | 3 Nicotinamide adenine dinucleotide phosphate + Protoporphyrinogen IX -> 3 H+ + 3 Nicotinamide adenine dinucleotide phosphate - reduced + Protoporphyrin | mitochondria | - | PKNH_0612500 | -
PTHPS2: 6-pyruvoyl tetrahydro pterin synthase(6hmhpt forming) | 2-Amino-4-hydroxy-6-(erythro-1,2,3-trihydroxypropyl)dihydropteridine triphosphate + H2O -> 6-hydroxymethyl dihydropterin + Glycolaldehyde + Inorganic triphosphate | cytosol | - | PKNH_1121800 | -
PTHPS3: 6-pyruvoyl tetrahydro pterin synthase(2ahhmp forming) | 2-Amino-4-hydroxy-6-(erythro-1,2,3-trihydroxypropyl)dihydropteridine triphosphate + H2O -> 2 Amino 4 hydroxy 6 hydroxymethyl 7 8 dihydropteridine + Glycolaldehyde + Inorganic triphosphate | cytosol | - | PKNH_1121800 | -
UDPDPS3: Undecaprenyl-diphosphate synthase | 7 Isopentenyl diphosphate + Trans,trans,cis-Geranylgeranyl diphosphate -> 7 Diphosphate + Undecaprenyl diphosphate | cytosol | - | PKNH_1320600 | -
UP4UH1: Up4Uhydrolase,asymmetrically | H2O + P1,P4-Bis(5-uridyl)tetraphosphate -> 2 H+ + UMP + UTP | cytosol | - | PKNH_1012300 | -
XP4XH1: Xp4Xhydrolase,asymmetrically | H2O + P1,P4-Bis(5-xanthosyl)tetraphosphate -> 2 H+ + Xanthosine 5'-phosphate + XTP | cytosol | - | PKNH_1012300 | -
CBPSam_1: Carbamoyl-phosphatesynthase(ammonia) | 2 ATP + Bicarbonate + Ammonium -> 2 ADP + Carbamoyl phosphate + 2 H+ + Phosphate | cytosol | - | PKNH_1408600 | -
1PPDCRp_1: Delta1-piperideine-2-carboxylate reductase,perixosomal | Delta1-Piperideine-2-carboxylate + H+ + Nicotinamide adenine dinucleotide - reduced -> L-pipecolic acid; piperidine-2-carboxylic acid + Nicotinamide adenine dinucleotide | cytosol | - | - | -
FRDNPRr_NADP: FRDNPRr NADP | Ferredoxin (reduced) 2[4Fe-4S] + Nicotinamide adenine dinucleotide phosphate -> Ferredoxin (oxidized) 2[4Fe-4S] + H+ + Nicotinamide adenine dinucleotide phosphate - reduced | chloroplast | - | PKNH_1127000 | -
FRDNPRr_NAD: FRDNPRr NAD | Ferredoxin (reduced) 2[4Fe-4S] + Nicotinamide adenine dinucleotide -> Ferredoxin (oxidized) 2[4Fe-4S] + H+ + Nicotinamide adenine dinucleotide - reduced | chloroplast | - | PKNH_1127000 | -
DAGAH181181: 1,2-diacyl-sn-glycerolacyl hydrolase(18:1,18:1) | Diacylglycerol(plasmodium,C18:0,C18:2) + H2O -> H+ + 1-monoacyl glycerol(18:1) + Octadecenoate (n-C18:1) | cytosol | - | PKNH_0722000 or PKNH_1331600 or PKNH_0924500 | -
cADPR: CADPR | Cyclic adenosine diphosphate ribose(cADPR) + H2O -> ADPribose | cytosol | - | - | -
FMETDF_1: FORMYLMETHIONINE-DEFORMYLASE-RXN | N-formyl-L-methioninate + H2O -> Formate + L-Methionine | cytosol | - | PKNH_0705700 | -
DAPO: Cadaverineoxidase | 1,5-Diaminopentane + O2 -> 5-Aminopentanoate + H+ + Ammonium | cytosol | - | - | -
DDPDPS: Dodecaprenyl-diphosphatesynthase | 8 Isopentenyl diphosphate + Trans,trans,cis-Geranylgeranyl diphosphate -> Dodecaprenyldiphosphate + 8 Diphosphate | cytosol | - | - | -
GHMT2rc: Glycinehydroxymethyltransferase,reversible,apicoplast | L-Serine + 5,6,7,8-Tetrahydrofolate <-> Glycine + H2O + 5,10-Methylenetetrahydrofolate | chloroplast | - | PKNH_1225700 or PKNH_1455300 | -
GP4GH1: Gp4Ghydrolase,assymetrically | P1,P4-Bis(5'-guanosyl) tetraphosphate + H2O -> GMP + GTP + 2 H+ | cytosol | - | PKNH_1012300 | -
GPAM_pf_16_0: Glycerol-3-phosphateacyltransferase(C16:0) | Glycerol 3-phosphate + Palmitoyl-CoA (n-C16:0CoA) -> Lysophosphatidic acid(plasmodium,C16:0) + Coenzyme A | cytosol | - | PKNH_1431900 or PKNH_1418900 | -
AGPAT1_16_0_16_2: 1-acylglycerol-3-phosphateO-acyl transferase1(C16:0,C16:0) | Lysophosphatidic acid(plasmodium,C16:0) + Palmitoyl-CoA (n-C16:0CoA) -> Coenzyme A + Phosphatidic acid(plasmodium,C16:0,C16:0) | cytosol | - | PKNH_1238000 | -
PPAP_16_0_16_1: Phosphatidic acid phosphatase(C16:0,C16:0) | H2O + Phosphatidic acid(plasmodium,C16:0,C16:0) -> Diacylglycerol(plasmodium,C16:0,C16:0) + Phosphate | cytosol | - | PKNH_0839900 or PKNH_0113300 | -
DAGK_16_0_16_0: Diacylglycerol Kinase(C16:0,C16:0) | ATP + Diacylglycerol(plasmodium,C16:0,C16:0) -> ADP + H+ + Phosphatidic acid(plasmodium,C16:0,C16:0) | cytosol | - | PKNH_1209600 or PKNH_0729100 | -
CDS_16_0_16_1: Phosphatidate cytidyly transferase(C16:0,C16:0) | CTP + H+ + Phosphatidic acid(plasmodium,C16:0,C16:0) -> CDP diacylglycerol(plasmodium,C16:0,C16:0) + Diphosphate | cytosol | - | PKNH_1348400 | -
CDIPTr_16_0_16_1: Phosphatidylinositol synthase(plasmodium,C16:0,C16:0) | CDP diacylglycerol(plasmodium,C16:0,C16:0) + Myo-Inositol <-> CMP + H+ + Phosphatidyl inositol(plasmodium,C16:0,C16:0) | cytosol | - | PKNH_1416300 | -
CEPTC_16_0_16_1: Choline phosphotransferase(C16:0,C16:0) | CDPcholine + Diacylglycerol(plasmodium,C16:0,C16:0) -> CMP + H+ + Phosphatidyl choline(plasmodium,C16:0,C16:0) | cytosol | - | PKNH_1121500 | -
PCPLC_16_0_16_0: Phosphatidyl cholinephospho lipaseC(C16:0,C16:0) | H2O + Phosphatidyl choline(plasmodium,C16:0,C16:0) -> Choline phosphate + Diacylglycerol(plasmodium,C16:0,C16:0) + H+ | cytosol | - | PKNH_0813300 | -
CEPTE_16_0_16_1: Ethanolamine phosphotransferase(C16:0,C16:0) | CDPethanolamine + Diacylglycerol(plasmodium,C16:0,C16:0) -> CMP + H+ + Phosphatidyl ethanolamine(plasmodium,C16:0,C16:0) | cytosol | - | PKNH_1121500 | -
PEPLC_16_0_16_0: Phosphatidyl ethanolamine phospholipaseC(C16:0,C16:0) | H2O + Phosphatidyl ethanolamine(plasmodium,C16:0,C16:0) -> Diacylglycerol(plasmodium,C16:0,C16:0) + Ethanolamine phosphate + H+ | cytosol | - | PKNH_0813300 | -
PLA2_1_16_0_16_0: Phospholipase A2(C16:0,C16:0) | H2O + Phosphatidyl ethanolamine(plasmodium,C16:0,C16:0) -> H+ + Hexadecanoate (n-C16:0) + Lysophosphatidyl ethanolamine(plasmodium,C16:0) | cytosol | - | PKNH_0412000 or PKNH_1113500 or PKNH_0402300 | -
LPASE_2_16_0: Lysophospholipase(lysophosphatidyl ethanolamine,C16:0) | H2O + Lysophosphatidyl ethanolamine(plasmodium,C16:0) -> Sn-Glycero-3-phosphoethanolamine + H+ + Hexadecanoate (n-C16:0) | cytosol | - | PKNH_0108300 or PKNH_1301100 or PKNH_0108400 or PKNH_0516400 | -
PLA2_2_16_0_16_1: Phospholipase A2(C16:0,C16:0) | H2O + Phosphatidyl choline(plasmodium,C16:0,C16:0) -> H+ + Hexadecanoate (n-C16:0) + Lysophosphatidyl choline(plasmodium,C16:0) | cytosol | - | PKNH_0412000 or PKNH_1113500 or PKNH_0402300 | -
LPASE_16_1: Lysophospholipase(lysophosphatidyl choline,C16:0) | H2O + Lysophosphatidyl choline(plasmodium,C16:0) -> Sn-Glycero-3-phosphocholine + H+ + Hexadecanoate (n-C16:0) | cytosol | - | PKNH_0108300 or PKNH_1301100 or PKNH_0108400 or PKNH_0516400 | -
AGPAT1_16_0_18_5: 1-acylglycerol-3-phosphateO-acyl transferase1(C16:0,C18:0) | Lysophosphatidic acid(plasmodium,C16:0) + Stearoyl-CoA (n-C18:0CoA) -> Coenzyme A + Phosphatidic acid(plasmodium,C16:0,C18:0) | cytosol | - | PKNH_1238000 | -
PPAP_16_0_18_3: Phosphatidic acid phosphatase(C16:0,C18:0) | H2O + Phosphatidic acid(plasmodium,C16:0,C18:0) -> Diacylglycerol(plasmodium,C16:0,C18:0) + Phosphate | cytosol | - | PKNH_0839900 or PKNH_0113300 | -
DAGK_16_0_18_0: Diacylglycerol Kinase(C16:0,C18:0) | ATP + Diacylglycerol(plasmodium,C16:0,C18:0) -> ADP + H+ + Phosphatidic acid(plasmodium,C16:0,C18:0) | cytosol | - | PKNH_1209600 or PKNH_0729100 | -
CDS_16_0_18_3: Phosphatidate cytidyly transferase(C16:0,C18:0) | CTP + H+ + Phosphatidic acid(plasmodium,C16:0,C18:0) -> CDP diacylglycerol(plasmodium,C16:0,C18:0) + Diphosphate | cytosol | - | PKNH_1348400 | -
CDIPTr_16_0_18_3: Phosphatidylinositol synthase(plasmodium,C16:0,C18:0) | CDP diacylglycerol(plasmodium,C16:0,C18:0) + Myo-Inositol <-> CMP + H+ + Phosphatidyl inositol(plasmodium,C16:0,C18:0) | cytosol | - | PKNH_1416300 | -
DGATpf_16_0_18_0_stcoa: Diacylglycerolacyltransferase | Diacylglycerol(plasmodium,C16:0,C18:0) + Stearoyl-CoA (n-C18:0CoA) -> Coenzyme A + 1-hexadecanoyl-2,3-dioctadecanoyl-sn-glycerol | cytosol | - | PKNH_0818500 | -
TAGAH_pf_16_0_18_0_18_0: Triacylglycerol acyl hydrolase(16:0/18:0/18:0) | H2O + 1-hexadecanoyl-2,3-dioctadecanoyl-sn-glycerol -> Diacylglycerol(plasmodium,C16:0,C18:0) + H+ + Octadecanoate (n-C18:0) | cytosol | - | PKNH_0722000 or PKNH_1331600 or PKNH_0924500 | -
CEPTC_16_0_18_5: Choline phospho transferase(C16:0,C18:0) | CDPcholine + Diacylglycerol(plasmodium,C16:0,C18:0) -> CMP + H+ + Phosphatidyl choline(plasmodium,C16:0,C18:0) | cytosol | - | PKNH_1121500 | -
AGPAT1_16_0_18_6: 1-acylglycerol-3-phosphateO-acyl transferase1(C16:0,C18:1) | Lysophosphatidic acid(plasmodium,C16:0) + Octadecenoyl-CoA (n-C18:1CoA) -> Coenzyme A + Phosphatidic acid(plasmodium,C16:0,C18:1) | cytosol | - | PKNH_1238000 | -
PPAP_16_0_18_4: Phosphatidic acid phosphatase(C16:0,C18:1) | H2O + Phosphatidic acid(plasmodium,C16:0,C18:1) -> Diacylglycerol(plasmodium,C16:0,C18:1) + Phosphate | cytosol | - | PKNH_0839900 or PKNH_0113300 | -
DAGK_16_0_18_1: Diacylglycerol Kinase(C16:0,C18:1) | ATP + Diacylglycerol(plasmodium,C16:0,C18:1) -> ADP + H+ + Phosphatidic acid(plasmodium,C16:0,C18:1) | cytosol | - | PKNH_1209600 or PKNH_0729100 | -
CDS_16_0_18_4: Phosphatidate cytidyly transferase(C16:0,C18:1) | CTP + H+ + Phosphatidic acid(plasmodium,C16:0,C18:1) -> CDP diacylglycerol(plasmodium,C16:0,C18:1) + Diphosphate | cytosol | - | PKNH_1348400 | -
CDIPTr_16_0_18_4: Phosphatidylinositol synthase(plasmodium,C16:0,C18:1) | CDP diacylglycerol(plasmodium,C16:0,C18:1) + Myo-Inositol <-> CMP + H+ + Phosphatidyl inositol(plasmodium,C16:0,C18:1) | cytosol | - | PKNH_1416300 | -
PIK3_16_0_18_1: Phosphatidyl inositol3-kinase(C16:0,C18:1) | ATP + Phosphatidyl inositol(plasmodium,C16:0,C18:1) -> ADP + H+ + 1-Phosphatidyl-1D-myo-inositol3-phosphate(plasmodium,C16:0,C18:1) | cytosol | - | PKNH_1017900 or PKNH_0831100 | -
PI3P4K_16_0_18_1_EC_2_7_1_68: Phosphatidyl inositol3-phosphate5-kinase(C16:0,C18:1)EC.2.7.1.68 | ATP + 1-Phosphatidyl-1D-myo-inositol3-phosphate(plasmodium,C16:0,C18:1) -> ADP + H+ + Phosphatidylinositol 3,4-bisphosphate(plasmodium,C16:0,C18:1) | cytosol | - | PKNH_0203300 or PKNH_0927600 or PKNH_0615900 | -
PI34P5K_16_0_18_3: Phosphatidyl inositol3,4,5triphosphate(C16:0,C18:1) | ATP + Phosphatidylinositol 3,4-bisphosphate(plasmodium,C16:0,C18:1) -> ADP + H+ + Phosphatidylinositol 3,4,5-trisphosphate(plasmodium,C16:0,C18:1) | cytosol | - | PKNH_1017900 or PKNH_0831100 | -
PIK4_16_0_18_3: Phosphatidyl inositol 4-kinase(C16:0,C18:1) | ATP + Phosphatidyl inositol(plasmodium,C16:0,C18:1) -> ADP + H+ + 1-Phosphatidyl-1D-myo-inositol4-phosphate(plasmodium,C16:0,C18:1) | cytosol | - | PKNH_1023800 or PKNH_0512600 or PKNH_0831100 | -
PI4P5K_16_0_18_5: Phosphatidyl inositol 4-phosphate5-kinase(C16:0,C18:1) | ATP + 1-Phosphatidyl-1D-myo-inositol4-phosphate(plasmodium,C16:0,C18:1) -> ADP + H+ + Phosphatidyl inositol4,5-bisphosphate(plasmodium,C16:0,C18:1) | cytosol | - | PKNH_0203300 or PKNH_0927600 or PKNH_0615900 | -
PI45PLC_16_0_18_3: Phosphatidyl inositol 4,5-bisphosphatephospholipase C(C16:0,C18:1) | H2O + Phosphatidyl inositol4,5-bisphosphate(plasmodium,C16:0,C18:1) -> Diacylglycerol(plasmodium,C16:0,C18:1) + H+ + 1D myo Inositol 1 4 5 trisphosphate | cytosol | - | PKNH_0813300 | -
DAGAH160181: 1,2-diacyl-sn-glycerolacyl hydrolase(C16:0,C18:1) | Diacylglycerol(plasmodium,C16:0,C18:1) + H2O -> H+ + 1-monoacylglycerol (16:0) + Octadecenoate (n-C18:1) | cytosol | - | PKNH_0722000 or PKNH_1331600 or PKNH_0924500 | -
CEPTC_16_0_18_3: Choline phosphotransferase(C16:0,C18:1) | CDPcholine + Diacylglycerol(plasmodium,C16:0,C18:1) -> CMP + H+ + Phosphatidyl choline(plasmodium,C16:0,C18:1) | cytosol | - | PKNH_1121500 | -
PCPLC_16_0_18_1: Phosphatidyl cholinephospho lipaseC(C16:0,C18:1) | H2O + Phosphatidyl choline(plasmodium,C16:0,C18:1) -> Choline phosphate + Diacylglycerol(plasmodium,C16:0,C18:1) + H+ | cytosol | - | PKNH_0813300 | -
CEPTE_16_0_18_3: Ethanolamine phosphotransferase(C16:0,C18:1) | CDPethanolamine + Diacylglycerol(plasmodium,C16:0,C18:1) -> CMP + H+ + Phosphatidyl ethanolamine(plasmodium,C16:0,C18:1) | cytosol | - | PKNH_1121500 | -
PEPLC_16_0_18_1: Phosphatidyl ethanolamine phospholipaseC(C16:0,C18:1) | H2O + Phosphatidyl ethanolamine(plasmodium,C16:0,C18:1) -> Diacylglycerol(plasmodium,C16:0,C18:1) + Ethanolamine phosphate + H+ | cytosol | - | PKNH_0813300 | -
PLA2_1_16_0_18_1: Phospholipase A2(C16:0,C18:1) | H2O + Phosphatidyl ethanolamine(plasmodium,C16:0,C18:1) -> H+ + Lysophosphatidyl ethanolamine(plasmodium,C16:0) + Octadecenoate (n-C18:1) | cytosol | - | PKNH_0412000 or PKNH_1113500 or PKNH_0402300 | -
LCAT1e_16_0_18_1: Phosphatidyl choline-sterolO-acyl transferase | Chsterol c + Phosphatidyl choline(plasmodium,C16:0,C18:1) -> Lysophosphatidyl choline(plasmodium,C18:1) + (chole)sterol ester | cytosol | - | PKNH_1120200 | -
PLA2_2_16_0_18_3: Phospholipase A2(C16:0,C18:1) | H2O + Phosphatidyl choline(plasmodium,C16:0,C18:1) -> H+ + Lysophosphatidyl choline(plasmodium,C16:0) + Octadecenoate (n-C18:1) | cytosol | - | PKNH_0412000 or PKNH_1113500 or PKNH_0402300 | -
PI3P4K_16_0_18_1_EC_2_7_1_137: Phosphatidyl inositol3-phosphate4-kinase(C16:0,C18:1) | ATP + 1-Phosphatidyl-1D-myo-inositol4-phosphate(plasmodium,C16:0,C18:1) -> ADP + H+ + Phosphatidylinositol 3,4-bisphosphate(plasmodium,C16:0,C18:1) | cytosol | - | PKNH_1017900 or PKNH_0831100 | -
PGPPT_pf: Phosphatidyl-CMP:glycerophosphate phosphatidyl transferase | CDP diacylglycerol(plasmodium,C16:0,C18:1) + Glycerol 3-phosphate -> CMP + H+ + Phosphatidyl glycerophsophate(plasmodium) | cytosol | - | PKNH_1314000 | -
PGPP_pf: Phosphatidyl glycerol phosphate phosphatase | H2O + Phosphatidyl glycerophsophate(plasmodium) -> Phosphatidyl glycerol(plasmodium) + Phosphate | cytosol | - | - | -
AGPAT1_16_0_18_7: 1-acylglycerol-3-phosphateO-acyl transferase1(C16:0,C18:2) | Lysophosphatidic acid(plasmodium,C16:0) + Linoleic coenzyme A -> Coenzyme A + Phosphatidic acid(plasmodium,C16:0,C18:2) | cytosol | - | PKNH_1238000 | -
PPAP_16_0_18_5: Phosphatidic acid phosphatase(C16:0,C18:2) | H2O + Phosphatidic acid(plasmodium,C16:0,C18:2) -> Diacylglycerol(plasmodium,C16:0,C18:2) + Phosphate | cytosol | - | PKNH_0839900 or PKNH_0113300 | -
DAGK_16_0_18_2: Diacylglycerol Kinase(C16:0,C18:2) | ATP + Diacylglycerol(plasmodium,C16:0,C18:2) -> ADP + H+ + Phosphatidic acid(plasmodium,C16:0,C18:2) | cytosol | - | PKNH_1209600 or PKNH_0729100 | -
CEPTC_16_0_18_4: Choline phosphotransferase(C16:0,C18:2) | CDPcholine + Diacylglycerol(plasmodium,C16:0,C18:2) -> CMP + H+ + Phosphatidyl choline(plasmodium,C16:0,C18:2) | cytosol | - | PKNH_1121500 | -
PCPLC_16_0_18_2: Phosphatidyl cholinephospho lipaseC(C16:0,C18:2) | H2O + Phosphatidyl choline(plasmodium,C16:0,C18:2) -> Choline phosphate + Diacylglycerol(plasmodium,C16:0,C18:2) + H+ | cytosol | - | PKNH_0813300 | -
CEPTE_16_0_18_4: Ethanolamine phosphotransferase(C16:0,C18:2) | CDPethanolamine + Diacylglycerol(plasmodium,C16:0,C18:2) -> CMP + H+ + Phosphatidyl ethanolamine(plasmodium,C16:0,C18:2) | cytosol | - | PKNH_1121500 | -
PEPLC_16_0_18_2: Phosphatidyl ethanolamine phospholipaseC(C16:0,C18:2) | H2O + Phosphatidyl ethanolamine(plasmodium,C16:0,C18:2) -> Diacylglycerol(plasmodium,C16:0,C18:2) + Ethanolamine phosphate + H+ | cytosol | - | PKNH_0813300 | -
PLA2_1_16_0_18_2: Phospholipase A2(C16:0,C18:2) | H2O + Phosphatidyl ethanolamine(plasmodium,C16:0,C18:2) -> H+ + Linoleic acid (all cis C18:2) n-6 + Lysophosphatidyl ethanolamine(plasmodium,C16:0) | cytosol | - | PKNH_0412000 or PKNH_1113500 or PKNH_0402300 | -
LCAT1e_16_0_18_2: Phosphatidyl choline-sterolO-acyl transferase | Chsterol c + Phosphatidyl choline(plasmodium,C16:0,C18:2) -> Lysophosphatidyl choline(plasmodium,C18:2) + (chole)sterol ester | cytosol | - | PKNH_1120200 | -
LPASE_18_4: Lysophospholipase(C18:w) | H2O + Lysophosphatidyl choline(plasmodium,C18:2) -> Sn-Glycero-3-phosphocholine + H+ + Linoleic acid (all cis C18:2) n-6 | cytosol | - | PKNH_0108300 or PKNH_1301100 or PKNH_0108400 or PKNH_0516400 | -
PLA2_2_16_0_18_4: Phospholipase A2(C16:0,C18:2) | H2O + Phosphatidyl choline(plasmodium,C16:0,C18:2) -> H+ + Linoleic acid (all cis C18:2) n-6 + Lysophosphatidyl choline(plasmodium,C16:0) | cytosol | - | PKNH_0412000 or PKNH_1113500 or PKNH_0402300 | -